Pathway figure: Mouse Models of Alzheimer’s Disease
Paper: Mouse Models of Alzheimer’s Disease. Miyabishara Yokoyama, et al. Front Mol Neurosci. 2022;15:912995. PMC9254908, F1
Possible Mus musculus genes, matched automatically to the figure's text: App, tm, Ba1, fc

Caption: Aβ production from APP. (A) Schematic depiction of the Aβ production pathway. APP is sequentially cleaved by β- and γ-secretases to release Aβ into the extracellular space. Aβ monomer is prone to aggregate, forming oligomers, protofibrils, and fibrils. (B) Diagram of the APP (above) and sequence of Aβ (below). The transmembrane segment (TM) is highlighted in yellow. The bold letters below the Aβ sequence indicate the missense FAD mutations within the Aβ sequence. The above and below the number of the Aβ sequence follow the numbering of the longest isoform of APP and Aβ amino acid sequence, respectively.
